Candidate Homo sapiens genes, from OCR of the figure and alias matching: CTNNB1, WNT1, WNT2, WNT2B, WNT3, WNT3A, WNT4, WNT6, WNT7A, WNT7B, WNT8A, WNT8B, WNT9A, WNT9B, WNT10A, WNT10B, WNT11, WNT16, WNT5A, WNT5B, MYC, NOTCH1, NOTCH2, NOTCH3, NOTCH4, ITK, SLC22A3, HIF1A, KAT2B

Caption: Wnt/β-catenin and Notch signaling pathways in the breast tumor microenvironment. This figure depicts the roles of Wnt/β-Catenin and Notch signaling in tumor initiation, stemness, EMT, angiogenesis, and therapy resistance within the breast tumor microenvironment. Wnt ligand secretion from stromal cells, such as macrophages and CAFs, facilitates β-catenin accumulation and the transcription of oncogenic targets, including c-MYC and Cyclin D1, thereby promoting tumor growth and stem-like characteristics, particularly in basal-like and triple-negative breast cancers. Simultaneously, Notch activation and the release of the Notch intracellular domain stimulate EMT, endothelial activation, and angiogenesis. Additionally, hypoxia-induced HIF-1α further enhances both pathways, thereby exacerbating cancer progression and treatment resistance. Abbreviations: c-MYC: Cellular MYC proto-oncogene; CAF: Cancer-associated fibroblast; Cyclin D1: G1/S-phase cell-cycle regulatory protein; EMT: Epithelial–mesenchymal transition; HIF-1α: Hypoxia-inducible factor 1 alpha; NICD: Notch intracellular domain; TNBC: Triple-negative breast cancer; WNT: Wingless-related integration site signaling ligands
Paper: Tumor microenvironment and key signaling pathways in breast cancer progression and therapy resistance: A review. Rui Li, et al. Biomol Biomed. 2026 May 5;26(9). PMC13170727, F3
Pathway figure: Wnt/Beta-catenin and Notch signaling pathways in the breast tumor microenvironment
